PTPN23 (protein tyrosine phosphatase, non-receptor type 23)
Signalling relations curated in SPIKE. Organism: Homo sapiens.

- Upstream: ATM regulates (effect not stated) PTPN23 by phosphorylation [Matsuoka 2007, PMID 17525332]
- Interacts with: SRC [PMID 18662999]; DDX24 (IP) [PMID 16169070]; GRB2 (Y2H) [PMID 20936779]